Relations of Homo sapiens CD151 in Comparative Toxicogenomics Database, through Pathway Commons
Pathway Commons computed the links between genes from records about chemicals. Many just mean that two genes share a chemical or a treatment in the cited papers.

CD151 has its expression controlled by TGFB1 [PMID 30165855].
CD151 is affected by 17beta-estradiol [PMID 30165855]; 2,3,7,8-tetrachlorodibenzodioxine [PMID 21632981, 23152189, 32109520, 33387578]; 2-methylcholine [PMID 21179406]; Arsenic [PMID 24525453]; acetylsalicylic acid [PMID 15381054]; all-trans-retinoic acid [PMID 33167477]; aristolochic acid A [PMID 33212167]; benzo[a]pyrene [PMID 27901495]; bisphenol A [PMID 21786754, 30903817, 31601247]; bisphenol F [PMID 34186270]; cadmium dichloride [PMID 21457566]; cannabidiol [PMID 27932991]; carmustine [PMID 15980968]; cobalt dichloride [PMID 19376846]; cyclosporin A [PMID 25562108]; diazinon [PMID 22964155]; fulvestrant [PMID 31601247]; hydroquinone O-beta-D-glucopyranoside [PMID 17103032]; ivermectin [PMID 32959892]; paracetamol [PMID 22230336, 29246445]; quercetin [PMID 21632981]; sunitinib [PMID 31533062]; testosterone enanthate [PMID 17440010]; valproic acid [PMID 11682256, 29154799].
CD151 is in a complex with EGFR.